Organisms with evidence: Arabidopsis thaliana, Petunia x hybrida, Rhodopseudomonas palustris CGA009, Hypericum calycinum, Lithospermum erythrorhizon, Sphingomonas sp. SYK6, Petroselinum crispum, Thauera aromatica, Aromatoleum aromaticum EbN1
Source: MetaCyc
The source copy stores no step order; order and directions below are inferred from shared metabolites.

Steps:
1. 4-coumarate + coenzyme A + ATP => (E)-4-coumaroyl-CoA + AMP + diphosphate (EC 6.2.1.12)
   enzyme: 4-coumarate coenzyme A ligase [Arabidopsis thaliana], encoded by 4CL2 (At3g21240), 4CL1 (At1g51680), 4CL3 (At1g65060), 4CL5
   enzyme: 4-coumarate:CoA ligase [Petunia x hybrida], encoded by CNL (I3PB36); located in peroxisome
   enzyme: 4-coumarate-CoA ligase [Rhodopseudomonas palustris], encoded by couB (Q6N8W6); cofactors: Mg2+
   enzyme: 4-coumarate:CoA ligase [Hypericum calycinum], encoded by CNL (J9ZU73); activated by Mg2+, K+; located in peroxisome
   enzyme: 4-coumarate coenzyme A ligase [Lithospermum erythrorhizon], encoded by LE4CL-1 (Q42879); activated by Mg2+ (allosteric); located in cytosol
   enzyme: 4-coumaroyl-CoA synthetase [Sphingomonas sp. SYK6], encoded by ferA (Q8RR27)
   enzyme: 4-coumarate coenzyme A ligase, gene not recorded
   enzyme: 4-coumarate--CoA ligase [Petroselinum crispum], encoded by 4CL2 (P14913); cofactors: Mg2+
   enzyme: 4-coumarate coenzyme A ligase, gene not recorded; cofactors: Mg2+
2. (E)-4-coumaroyl-CoA + H2O => 3S-(4-hydroxyphenyl)-3-hydroxy-propanoyl-CoA (EC 4.2.1.17)
   enzyme: 4-coumaroyl-CoA hydratase [Sphingomonas sp. SYK6], encoded by ferB (Q8RR28)
   enzyme: 4-coumaroyl-CoA hydratase [Rhodopseudomonas palustris], encoded by couA (Q6N8W7)
3. 3S-(4-hydroxyphenyl)-3-hydroxy-propanoyl-CoA => 4-hydroxybenzaldehyde + acetyl-CoA (EC 4.1.2)
   enzyme: 4-coumaroyl-CoA aldolase [Rhodopseudomonas palustris], encoded by couA (Q6N8W7)
   enzyme: 4-hydroxybenzaldehyde synthase [Sphingomonas sp. SYK6], encoded by ferB (Q8RR28)
4. 4-hydroxybenzaldehyde + NAD(P)+ + H2O => 4-hydroxybenzoate + NAD(P)H + 2 H+ (EC 1.2.1.67)
   enzyme: 4-hydroxybenzaldehyde dehydrogenase [Sphingomonas sp. SYK6], encoded by ligV (A2PZP3)
5. coenzyme A + 4-hydroxybenzoate + ATP => 4-hydroxybenzoyl-CoA + diphosphate + AMP (EC 6.2.1.27)
   enzyme: 4-hydroxybenzoate-CoA ligase [Thauera aromatica], encoded by hcl (Q9AJS8); inhibited by 4-methylsalicylate (competitive)
   enzyme: 4-hydroxybenzoate-CoA ligase [Rhodopseudomonas palustris], encoded by hbaA (RPA0669)
6. 4-hydroxybenzoyl-CoA + a reduced 2[4Fe-4s] ferredoxin + 2 H+ => benzoyl-CoA + an oxidized 2[4Fe-4s] ferredoxin + H2O (EC 1.1.7.1)
   enzyme: 4-hydroxybenzoyl-CoA reductase [Rhodopseudomonas palustris], encoded by hbaD (G3XCQ8) + hbaC (Q6NC04) + hbaB (G3XCP9)
   enzyme: 4-hydroxybenzoyl-CoA reductase [Aromatoleum aromaticum], encoded by hcrA (Q5P3F3) + hcrB (Q5P3F4) + hcrC (Q5P3F2)
   enzyme: 4-hydroxybenzoyl-CoA reductase [Thauera aromatica], encoded by hcrA (O33819) + hcrB (O33820) + hcrC (O33818); inhibited by cyanide, dithionite

Genes (19): 4CL2, CNL, couB, 4CL1, LE4CL-1, ferA, 4CL3, 4CL5, ferB, couA, ligV, hcl, hbaA, hbaD, hbaC, hbaB, hcrA, hcrB, hcrC

Pathway name: 4-coumarate degradation (anaerobic)

Identifier: PWY-7046
Synonyms: p-coumarate degradation (anaerobic)
Pathway class: Phenylpropanoid Derivative Degradation
Expected taxonomic range: Bacteria
Key reactions: 3-(4-hydroxyphenyl)-3-hydroxy-propionyl-CoA aldolase
